Ncf2: innate immunity interactions
Curated in InnateDB. Organism: Mus musculus.

BECN1 interacts with Ncf2 (physical association). anti tag coimmunoprecipitation, epithelial cell, embryonic kidney cell line, PMID 17891140
Complex of 3 interactors (physical association). anti tag coimmunoprecipitation, macrophage, ascites, PMID 21551061
Gbp7 interacts with Ncf2 (physical association). anti tag coimmunoprecipitation, macrophage, ascites, PMID 21551061
Ncf4 interacts with Ncf2 (physical association). surface plasmon resonance, PMID 19903815